17β-Hydroxysteroid dehydrogenase 2, inhibition leading to activation, estrogen receptor alpha
Adverse outcome pathway 565, AOP-Wiki. Short name: HSD17B2 inhibition leading to Activation, ER alpha

Events in order:
1. Molecular initiating event: 17β-Hydroxysteroid dehydrogenase 2, inhibition [molecular level]
2. Key event: Estradiol availability, increased [tissue level]
3. Key event: Activation, estrogen receptor alpha [molecular level]

Causal links:
- 17β-Hydroxysteroid dehydrogenase 2, inhibition leads to Estradiol availability, increased (adjacent)
- Estradiol availability, increased leads to Activation, estrogen receptor alpha (adjacent)

Prototypical stressors: 3,3',5,5'-Tetrabromobisphenol A (CAS 79-94-7)

Known modulating factors:
Modulating Factor (MF) | Influence or Outcome | KER(s) involved
| |